EC 2.7.11.21: polo kinase (BRENDA) (part 12 of 15)

Variants (continued):
- W49F (site-directed mutagenesis, mutation of polo box 1, mutant strain shows reduced mitotic activity); Schizosaccharomyces pombe [Reynolds 2003]
- W507F (site-directed mutagenesis, the mutation eliminates the capability of PBD2 binding with the phosphopeptide); Homo sapiens [Shan 2015]
- W557F (mutation does not affect kinase activity, the mutant enzyme is correctly localized to the anterior tip of the new flagellum attachment zone); Trypanosoma brucei [Yu 2012]
- W565R (single point mutation within the PB1 motif of the highly conserved polo box domain, mutant exhibits a temperature-sensitive growth defect); Saccharomyces cerevisiae [Park 2008]
- Y506A/Q507A/L508A (site-directed mutagenesis, mutation of polo box 1, mutant strain shows reduced mitotic activity, no complementation by plo1); Schizosaccharomyces pombe [Reynolds 2003]

Subunits:
- Plo1 is a component of the spindle pole body, assembly at spindle checkpoint, mechanism, recruitment of Plo1 to the complex is inhibited by Mad2, overview; Schizosaccharomyces pombe [Mulvihill 2002]
- enzyme PLK2 is characterized by the conserved N-terminal kinase domain and the unique C-terminal polo-box domain (PBD). The PBD mediates diverse functions of PLK2 by binding phosphorylated SerpSer/pThr motifs of its substrates; Homo sapiens [Shan 2015]
- the enzyme contains 3 different polo box motifs in the non-catalytic region that are involved in protein protein interactions in the mitotic spindle formation process; Schizosaccharomyces pombe [Reynolds 2003]
- x * 105700, calculated from amino acid sequence; Homo sapiens [Rodriguez-Nogales 2016]
- x * 106000, glutation-S-transferase tagged enzyme, SDS-PAGE; Homo sapiens [Rodriguez-Nogales 2016]
- x * 107000, GST-tagged enzyme, SDS-PAGE; Saccharomyces cerevisiae [Chauhan 2019]
- x * 125000, GST-tagged enzyme, SDS-PAGE; Drosophila melanogaster [Boese 2018]
- x * 26000, about, recombinant polo-box domain of polo-like kinase 2, residues 451-685, SDS-PAGE; Homo sapiens [Shan 2015]
- x * 60000, SDS-PAGE; Homo sapiens [Wu 2016]
- x * 70000, about, SDS-PAGE; Homo sapiens [Ruan 2004]
- homodimer (the three polo boxes of Plk4 are crucial for Plk4 homodimerization); Drosophila melanogaster [Klebba 2015]

Molecular weight:
- 26000 Da; Homo sapiens [Shan 2015]
- 26000 Da (recombinant human Plk1 polo-box domain); Homo sapiens [Garcia-Alvarez 2006]
- 34000 Da (determined by SDS-PAGE and Western Blot analysis); Homo sapiens [Andrysik 2010]
- 34390 Da (expected molecular weight of the protein with the N-terminal Gly-Pro-Leu-Gly-Ser linker residues and a T196D substitution); Danio rerio [Elling 2008b]
- 35920 Da (expected molecular weight of the protein with the N-terminal Gly-Pro-Leu-Gly-Ser linker residues that separate the GST protein from Plk1 KD); Danio rerio [Elling 2008a]
- 35930 Da (expected molecular weight of the protein with the additional T196D substitution); Danio rerio [Elling 2008a]
- 39050 Da (expected molecular weight of the protein with the N-terminal Gly-Pro-Leu-Gly-Ser linker residues that separate the GST protein from Plk1 KD); Homo sapiens [Elling 2008a]
- 39060 Da (expected molecular weight of the protein with the additional T210D substitution); Homo sapiens [Elling 2008a]
- 62000 Da (determined by SDS-PAGE and Western Blot analysis); Homo sapiens [Vitour 2009]
- 67000 Da (determined by SDS-PAGE and Western Blot analysis); Homo sapiens [Uckun 2010]
- 68000 Da (determined by SDS-PAGE and Western Blot analysis); Mus musculus [Zhang 2007]
- 70000 Da (x * 70000, about, SDS-PAGE); Homo sapiens [Ruan 2004]
- 70500 Da (theoretical); Schistosoma mansoni [Long 2010]
- 72000 Da (determined by SDS-PAGE and Western Blot analysis); Mus musculus [Andrysik 2010]

pH optimum:
- 7.2 (Plk scintillation proximity assay); Homo sapiens [Gilmartin 2009]
- 7.2 (activity assay); Homo sapiens, Danio rerio [Elling 2008a, Elling 2008b]
- 7.2 (assay at); Homo sapiens [Benada 2015]
- 7.3 (assay at); Drosophila melanogaster [Klebba 2015]
- 7.4; Xenopus laevis [Hansen 2006]
- 7.4 (activity assay); Homo sapiens, Mus musculus [Kothe 2007, Zhang 2007, Nappi 2009]
- 7.4 (assay at); Homo sapiens, Xenopus laevis, Saccharomyces cerevisiae [Ruan 2004, Hansen 2006, Rawal 2016]
- 7.4 (kinase assay); Saccharomyces cerevisiae, Homo sapiens [Crasta 2008, Chun 2010]
- 7.5 (assay at); Saccharomyces cerevisiae, Homo sapiens, Xenopus laevis, Mus musculus [Rancati 2005, Warnke 2004, Ahonen 2005, Holland 2010, Chen 2015, Liu 2015, Park 2015]
- 7.5 (kinase assay); Saccharomyces cerevisiae, Homo sapiens, Trypanosoma brucei [Nakashima 2008, Gilmartin 2009, Li 2010, Kishi 2009, Vidanes 2010]
- 7.6 (in vitro kinase assay); Homo sapiens [Higashimoto 2008]
- 7.9 (kinase assay); Homo sapiens [Beria 2010]
- 8 (in vitro kinase assay); Homo sapiens [Tamura 2009]
- 9; Saccharomyces cerevisiae [Chauhan 2019]

Temperature optimum:
- 22 °C (Plk scintillation proximity assay at room temperature); Homo sapiens [Gilmartin 2009]
- 22 °C (kinase assay); Homo sapiens [Sillibourne 2010]
- 22 °C (kinase assay at room temperature); Saccharomyces cerevisiae, Homo sapiens [Crasta 2008, Sun 2009]
- 23 °C (kinase assay); Homo sapiens [Gilmartin 2009]
- 25 °C (assay at); Schizosaccharomyces pombe, Drosophila melanogaster [MacIver 2003, Klebba 2015]
- 25 °C (kinase assay); Homo sapiens [Beria 2010]
- 30 °C; Xenopus laevis, Saccharomyces cerevisiae [Hansen 2006, Chauhan 2019]
- 30 °C (ELISA); Mus musculus, Homo sapiens [Park 2009]
- 30 °C (activity assay); Mus musculus, Homo sapiens [Zhang 2007, Nappi 2009]
- 30 °C (assay at); Saccharomyces cerevisiae, Homo sapiens, Xenopus laevis, Mus musculus [Rancati 2005, Warnke 2004, Zhang 2005, Hansen 2006, Holland 2010, Chen 2015, Liu 2015, Park 2015]
- 30 °C (in vitro kinase assay); Homo sapiens [Higashimoto 2008, Tamura 2009]
- 30 °C (kinase assay); Saccharomyces cerevisiae, Homo sapiens [Nakashima 2008, Chun 2010, Kishi 2009]
- 37 °C (assay at); Homo sapiens [Ruan 2004, Eckerdt 2005, Benada 2015]
- 37 °C (kinase assay); Homo sapiens, Trypanosoma brucei [Garcia-Alvarez 2007, Keppner 2010, Keppner 2009, Li 2010]

pI:
- 9.13 (theoretical); Schistosoma mansoni [Long 2010]

Stability:
- association with Hsp90 at the centrosome stabilizes the enzyme; Drosophila melanogaster [Glover 2005]
- kinase-active Plk4 is inherently unstable and targeted for degradation; Mus musculus [Holland 2010]

Storage:
- -80°C, 50 mM HEPES buffer, pH 7.5, 5 mM TCEP; Homo sapiens [Kothe 2007]

Crystal structure:
- analysis of X-ray crystal structure of the Plk1 PBD (amino acids 367-603) in complex with the peptide Pro-Met-Gln-Ser-pThr-Pro-Leu, PDB ID 1UMW, the phosphopeptide binds to a shallow cleft formed between polo box 1 (PB1) and polo box 2 (PB2), which are clamped together by the Polo-cap; Homo sapiens [Berg 2016]
- crystal structures of the PBD in complex with nonphysiological and control target peptides Cdc25C and Cdc25C-P, to 1.95 A, 2.10 A, and 2.80 A resolution, Trp-414 is fundamental in substrate recognition regardless of its phosphorylation status; Homo sapiens [Garcia-Alvarez 2007]
- crystal structures of the T210V mutant of the kinase domain of human Plk1 complexed with adenylylimidodiphosphate or the pyrrolo-pyrazole inhibitor PHA-680626 are determined at 2.4 and 2.1 A resolution, respectively; Homo sapiens [Kothe 2007]
- crystal-packing analysis; Homo sapiens [Sledz 2011]
- Plk1 polo-box domain in complex with unphosphorylated and phosphorylated Cdc25C, to 2.1 and 2.85 A resolution, respectively, by the sitting-drop method, crystals of the polo-box domain in complex with the phosphorylated peptide belong to the orthorhombic space group P212121, with unit-cell parameters a = 38.23, b = 67.35, c = 88.25 A, alpha = gamma = beta = 90°, and contain one molecule per asymmetric unit. Crystals of the polo-box domain in complex with the unphosphorylated peptide belong to the monoclinic space group P21, with unit-cell parameters a = 40.18, b = 49.17, c = 56.23 A, alpha = gamma = 90°, beta = 109.48°, and contain one molecule per asymmetric unit; Homo sapiens [Garcia-Alvarez 2006]
- polo-box domain of polo-like kinase 2, residues 451-685, hanging drop vapour diffusion method, mixing of 9 mg/ml protein in 20 mM Tris, 500 mM NaCl, 1 mM DTT, pH 8.0, with crystallization solution containing 35% v/v Tacsimate TM, pH 7.0, 20°C, X-ray diffraction structure determination and analysis at 2.6 A resolution, molecular replacement using the crystal structure of PBD1, PDB ID 1UMW, encompassing residues 373-595 as template; Homo sapiens [Shan 2015]
- purified untagged recombinant selenomethionine-labeled enzyme comprising residues 367-603, cleavage through subtilisin, sitting drop vapour diffusion method, 4°C, 0.001 ml of protein solution containing 10 mg/ml protein is mixed with 0.001 ml mother liquor containing 5-10% v/v PEG 4000, 0.1 M sodium citrate, pH 6.0, and 0.1 M ammonium acetate, formation of needle-like crystals that do not diffract, co-crystallization with the synthesized phosphopeptide MQSpTPL is suitable for crystallization giving crystals within 2-3 days by sitting drop vapour diffusion from 1-10% PEG 20000, 0.1 M MES, pH 6.5, at room temperature, X-ray diffraction structure determination and analysis at 2.2-2.3 A resolution, complex formation between enzyme and phosphopeptide via residues W414, L490, H538, and K540; Homo sapiens [Cheng 2003]
- the crystal structures of the polo box domain and its complexes with Cdc25C-P and Cdc25C peptides are solved by nuclear replacement and refined to 1.95, 2.10, and 2.80 A resolution; Homo sapiens [Garcia-Alvarez 2007]
- the structure of zPlk1 KD in complex with the inhibitor is solved to 2.85 A resolution; Danio rerio [Elling 2008b]
- the structures of wild-type zPlk KD, mutant T196D, wild-type zPlk KD in complex with ADP and the mutant T196D in complex with wortmannin are determined at resolutions of 2.8, 2.4, 2.6 and 2.6 A, respectively; Danio rerio [Elling 2008a]
- wild-type, to ca. 3 A resolution, T210V mutant complexed with the nonhydrolyzable ATP analogue AMP-PNP or the pyrrolo-pyrazole inhibitor PHA-680626 at 2.4 and 2.1 A resolution, respectively, by the hanging drop method, typical kinase fold with the unphosphorylated (mutant T210V) activation loop in an extended conformation, stabilized by a crystal contact, presence of a phenylalanine at the bottom of the ATP pocket, combined with a cysteine in the roof of the binding site, a pocket created by Leu132 in the hinge region, and a cluster of positively charged residues in the solvent-exposed area outside of the adenine pocket adjacent to the hinge region; Homo sapiens [Kothe 2007]
- zPlk1 is crystallized in complex with compound38; Danio rerio [Fucini 2008]

Cloning:
- a DNA fragment encoding the N-terminus of the TbPLK gene product is cloned into the tetracycline-inducible RNAi vector pZJM for knockdown of TbPLK expression, for tagging proteins TbPLK is cloned into the pC-EYFP-Bla vector, a plasmid for expressing glutathione S-transferase-TbPLK is constructed by cloning a DNA fragment containing full-length TbPLK into the vector pET41a; Trypanosoma brucei [Li 2010]
- a full-length Myc-PLK1 plasmid is used, full-length PLK1, cloned into pDON207, is inserted into a pCINeo vector, pFLAG-PLK1-PBD and pEGFP-PLK1-PBD constructs are generated; Homo sapiens [Vitour 2009]
- a GST-fusion protein is generated; Saccharomyces cerevisiae [Crasta 2008]
- determination of nucleotide sequence of cDNA; Homo sapiens [Lake 1993]
- developmental expression analysis of the highly conserved enzyme; Drosophila melanogaster [Glover 2005]
- DNA sequence determination, transient expression of FLAG-tagged wild-type and mutant enzymes in 293T cells, co-expression witg GFP, overexpression induces wild-type protein kinase Chk2 phosphorylation, but does not increase phosphorylation of Chk2 mutant T68A; Homo sapiens [Tsvetkov 2003]
- EGFP-tagged Cdc5 protein is expressed by high copy plasmid pRS424, 425 or 426 under control of authentic promoter; Saccharomyces cerevisiae [Nakashima 2008]
- expressed in baculovirus-infected sf9 insect cells; Homo sapiens [Rodriguez-Nogales 2016]
- expressed in Escherichia coli BL21(DE3) pLysS as a GST fusion protein, 293T cells co-transfected with FLAG-PLK1 and GFPHsCdc14A, GST-tagged PLK1 kinase expressed in insect, HeLa cells transiently transfected to express GFP-HsCdc14A and FLAG-PLK1; Homo sapiens [Yuan 2007]
- expressed in sf21 cells; Homo sapiens [Kothe 2007]
- expressed through the baculoviral vector system; Homo sapiens [Ouyang 1997]
- expression in Escherichia coli; Homo sapiens [Golsteyn 1994]
- expression in U2OS cells; Homo sapiens [Zhang 2005]
- expression of CDC5 fused to the Met3 promoter intergrated in the LEU2 locus of a yeast strain carrying a null allele of CDC5; Saccharomyces cerevisiae [Rancati 2005]
- expression of FLAG-tagged Plk1 in COS-7 cells, co-expression of Plk1 and p53 in p53-deficient lung carcinoma H1299 cells greatly decreases the p53-mediated recombinant transcription, this effect does not appear with co-expression of kinase-defective K82M Plk1; Homo sapiens [Ando 2004]
- expression of GFP-tagged enzyme in HeLa cells and LLCPK cells; Homo sapiens [Ahonen 2005]
- expression of GST-tagged Plk1 in Escherichia coli strain B834(DE3) strain as selenomethionine-labeled enzyme, expression of His-tagged Plk1 in Spodoptera frugiperda Sf9 cells using the baculovirus system; Homo sapiens [Cheng 2003]
- expression of GST-tagged Plx1 in S2 cells, co-expression with GFP-tagged MEI-S332; Drosophila melanogaster [Clarke 2005]
- expression of HA-tagged Plk in HeLa cells, co-expression of His-tagged Plk with wild-type and mutant Myt1; Homo sapiens [Nakajima 2003]
- expression of His6-tagged wild-type and mutant Plk3 in HeLa cells; Homo sapiens [Ruan 2004]
- expression of Plk1 in HeLa cells, DU145 cells, T98G cells, and in GM05849 cells; Homo sapiens [Liu 2003]
- expression of wild-type and K111R mutant enzyme in CHO cells, overexpression of HA-tagged wild-type and mutant Plk2 in U2OS cells; Homo sapiens [Warnke 2004]
- expression of wild-type and mutant GST-tagged or His6-tagged Plk3; Homo sapiens [Xie 2005]
- FLAG-tagged PLK1 is constructed; Homo sapiens [Nishi 2008]
- Fnk as fusion protein with GFP expressed in COS cells; Homo sapiens [Holtrich 2000]
- for a yeast two-hybrid screen; Caenorhabditis elegans [Nishi 2008]
- full-length hPlk1 cDNA is inserted into a pCMV plasmid and subcloned into pGEX6P-1, the hPlk1 kinase domain sequences for crystallography and activity constructs encompassing amino acids 1-346; Homo sapiens [Elling 2008a]
- full-length zPlk1 cDNA and the zPlk1 kinase domain sequence, encompassing residues 17-312, are cloned, the expression plasmid pGEX6P-1 is used; Danio rerio [Elling 2008b]
- full-length zPlk1 cDNA is inserted into the pME18S-FL3 plasmid and subcloned into pGEX6P-1, the zPlk1 kinase domain sequences for crystallography and activity constructs encompassing amino acids 1-312 or 17-312; Danio rerio [Elling 2008a]
- GAL-HA3-cdc5, GAL-HA3-cdc5-K110A, and GAL-HA3-cdc5-ad are integrated into the plasmids pDM164, pDM173, and pDM191, respectively; Saccharomyces cerevisiae [Vidanes 2010]
- GST-tagged PLK1 (1-331) expressed in SF9 cells; Homo sapiens [Johnson 2007]
- HA-epitope-tagged Cdc5p expressed in FKH2 and fkh2delta strains; Saccharomyces cerevisiae [Darieva 2006]
- His-tagged PLK4 (1-269) expressed in Escherichia coli; Homo sapiens [Johnson 2007]
- human full-length Plk1 cDNA or FLAG-Plk1 cDNA is subcloned into the pZeoSV2+ vector; Homo sapiens [Tamura 2009]
- into pFastBac1 for expression in Spodoptera frugiperda insect cells; Homo sapiens [Kothe 2007]
- into the pCAGGS vector; Homo sapiens [Sun 2009]
- into the pDONR221lambda entry vector, the gene is recombined in different destination vectors for expression in fusion with GFP or protein A; Drosophila melanogaster [Archambault 2008]
- into the pDrive cloning vector for sequencing, into the pCR2.1-TOPO and V5His-tagged pcDNA3.1 expression vectors; Schistosoma mansoni [Long 2010]
- into the pGEX-6P vector for expression in Escherichia coli BL21DE3 cells, furthermore an insect expression construct is used, and in fusion with a FLAG-tag for transfection of HEK-293T cells; Homo sapiens [Yuan 2007]
- into the vector pBluescript II KS+, subsequently into pET15b+ for expression in Escherichia coli BL21DE3 cells, and into pEGFP-C1; Homo sapiens [Wang 2009]
- into the vector pCMV6-XL5 for transfection; Homo sapiens [Duan 2010]
- into the vector pEGFP-C1 for transfection of NIH3T3 and HEK-293 cells; Mus musculus [Andrysik 2010]
- into the vector pRcCMV for transfection of lung fibroblasts, the plasmid YCplac111-GAL1-HA-EGFP-PLK is used for the transformation of Saccharomyces cerevisiae cells; Homo sapiens [Chun 2010]
- isolation of cDNA; Mus musculus [Fode 1994]
- overexpression of mutant K69R in a checkpoint-defective mad2-deletion strain, two-hybrid expression of wild-type and mutant enzymes with diverse protein partners for interaction study, overview; Schizosaccharomyces pombe [Reynolds 2003]
- overexpression of TY1-epitope-tagged PLK and a kinase-dead variant, results in the accumulation of cells that have divided their nucleus but not their kinetoplast (2N1K cells), kinetoplast is mainly found at the posterior end of the cell; Trypanosoma brucei [Hammarton 2007]
- Plk1 cDNAs are subcloned into pEGFP-C1; Homo sapiens [Kishi 2009]
- Plk1 cloned into vector pFastBac, the polo box domain cDNA sequence (residues 367-603) cloned into vector pGEX-6P-2. PC3 cells, HeLa cells and NIH 3T3 cells transfected with either EGFP-Plk1 or EGFP-Plk1 H538A/K540M; Homo sapiens [Garcia-Alvarez 2007]
- Plk1 polo-box domain cloned into vector pGEX-6P-2, overexpressed as a GST fusion protein in Escherichia coli BL21(DE3) plys strain; Homo sapiens [Garcia-Alvarez 2006]
- recombinant co-expression of Myc-tagged Fbw7 with PLK1 in HEK-293T cells, and expressed full-length PLK1 in combination with FLAG-tagged Fbw7 or truncation mutants; Homo sapiens [Xiao 2016]
- recombinant expression of FLAG-tagged wild-type Plk1, and FLAG-tagged mutants Plk1(1-330), Plk1(330-603), Plk1-TD (constitutively active form of Plk1), and Plk1-KD (kinase-deficient form of Plk1) in HEK293T cells, recombinant expression of His-tagged Plk1 in Escherichia coli strain BL21; Homo sapiens [Huang 2015]
- recombinant expression of full-length Plk4, subcloned into a pMT vector containing an in-frame coding sequence for EGFP or myc and the inducible metallothionein promoter, in Drosophila S2 cells, recombinant expression of the C-terminally FLAG-His6-tagged polo kinase domain of Plk4 in Escherichia coli strain BL21(DE3); Drosophila melanogaster [Klebba 2015]
- recombinant expression of GFP-tagged wild-type enzyme and mutants in Saccharomyces cerevisiae strain with JKM139 background. Mutants Cdc5-T238A and Cdc5-ad variants, as well as the wild-type protein, were detectable in late S and G2/M phases, but not in late G1 and early S, mirroring the expression of the CDK1-cyclin Clb2; Saccharomyces cerevisiae [Rawal 2016]
- recombinant expression of HA-tagged wild-type and K82M mutant enzymes in Spodoptera frugiperda Sf9 cells; Homo sapiens [Park 2015]
- recombinant expression of His-tagged Plk1 in Escherichia coli strain BL21-Gold(DE3); Homo sapiens [Benada 2015]

References:
[Holtrich 2000] Holtrich, U.; Wolf, G.; Yuan, J.; Bereiter-Hahn, J.; Karn, T.; Weiler, M.; Kauselmann, G.; Rehli, M.; Andreesen, R.; Kaufmann, M.; Kuhl, D.; Strebhardt, K. Adhesion induced expression of the serine/threonine kinase Fnk in human macrophages (2000), Oncogene, 19, 4832-4839.
[Ouyang 1997] Ouyang, B.; Pan, H.; Lu, L.; Li, J.; Stambrook, P.; Li, B.; Dai, W. Human Prk is a conserved protein serine/threonine kinase involved in regulating M phase functions (1997), J. Biol. Chem., 272, 28646-28651.
[Golsteyn 1994] Golsteyn, R.M.; Schultz, S.J.; Bartek, J.; Ziemiecki, A.; Ried, T.; Nigg, E.A. Cell cycle analysis and chromosomal localization of human Plk1, a putative homologue of the mitotic kinases Drosophila polo and Saccharomyces cerevisiae Cdc5 (1994), J. Cell Sci., 107, 1509-1517.
[Lake 1993] Lake, R.J.; Jelinek, W.R. Cell cycle- and terminal differentiation-associated regulation of the mouse mRNA encoding a conserved mitotic protein kinase (1993), Mol. Cell. Biol., 13, 7793-7801.
[Fode 1994] Fode, C.; Motro, B.; Yousefi, S.; Heffernan, M.; Dennis, J.W. Sak, a murine protein-serine/threonine kinase that is related to the Drosophila polo kinase and involved in cell proliferation (1994), Proc. Natl. Acad. Sci. USA, 91, 6388-6392.
[Rancati 2005] Rancati, G.; Crispo, V.; Lucchini, G.; Piatti, S. Mad3/BubR1 phosphorylation during spindle checkpoint activation depends on both Polo and Aurora kinases in budding yeast (2005), Cell Cycle, 4, 972-980.
[Warnke 2004] Warnke, S.; Kemmler, S.; Hames, R.S.; Tsai, H.L.; Hoffmann-Rohrer, U.; Fry, A.M.; Hoffmann, I. Polo-like kinase-2 is required for centriole duplication in mammalian cells (2004), Curr. Biol., 14, 1200-1207.
[Ahonen 2005] Ahonen, L.J.; Kallio, M.J.; Daum, J.R.; Bolton, M.; Manke, I.A.; Yaffe, M.B.; Stukenberg, P.T.; Gorbsky, G.J. Polo-like kinase 1 creates the tension-sensing 3F3/2 phosphoepitope and modulates the association of spindle-checkpoint proteins at kinetochores (2005), Curr. Biol., 15, 1078-1089.
[Clarke 2005] Clarke, A.S.; Tang, T.T.; Ooi, D.L.; Orr-Weaver, T.L. POLO kinase regulates the Drosophila centromere cohesion protein MEI-S332 (2005), Dev. Cell, 8, 53-64.
[Cheng 2003] Cheng, K.Y.; Lowe, E.D.; Sinclair, J.; Nigg, E.A.; Johnson, L.N. The crystal structure of the human polo-like kinase-1 polo box domain and its phospho-peptide complex (2003), EMBO J., 22, 5757-5768.
[Ruan 2004] Ruan, Q.; Wang, Q.; Xie, S.; Fang, Y.; Darzynkiewicz, Z.; Guan, K.; Jhanwar-Uniyal, M.; Dai, W. Polo-like kinase 3 is Golgi localized and involved in regulating Golgi fragmentation during the cell cycle (2004), Exp. Cell Res., 294, 51-59.
[MacIver 2003] MacIver, F.H.; Tanaka, K.; Robertson, A.M.; Hagan, I.M. Physical and functional interactions between polo kinase and the spindle pole component Cut12 regulate mitotic commitment in S. pombe (2003), Genes Dev., 17, 1507-1523.
[Nakajima 2003] Nakajima, H.; Toyoshima-Morimoto, F.; Taniguchi, E.; Nishida, E. Identification of a consensus motif for Plk (Polo-like kinase) phosphorylation reveals Myt1 as a Plk1 substrate (2003), J. Biol. Chem., 278, 25277-25280.
[Tsvetkov 2003] Tsvetkov, L.; Xu, X.; Li, J.; Stern, D.F. Polo-like kinase 1 and Chk2 interact and co-localize to centrosomes and the midbody (2003), J. Biol. Chem., 278, 8468-8475.
[Ando 2004] Ando, K.; Ozaki, T.; Yamamoto, H.; Furuya, K.; Hosoda, M.; Hayashi, S.; Fukuzawa, M.; Nakagawara, A. Polo-like kinase 1 (Plk1) inhibits p53 function by physical interaction and phosphorylation (2004), J. Biol. Chem., 279, 25549-25561.
[Eckerdt 2005] Eckerdt, F.; Yuan, J.; Saxena, K.; Martin, B.; Kappel, S.; Lindenau, C.; Kramer, A.; Naumann, S.; Daum, S.; Fischer, G.; Dikic, I.; Kaufmann, M.; Strebhardt, K. Polo-like kinase 1-mediated phosphorylation stabilizes Pin1 by inhibiting its ubiquitination in human cells (2005), J. Biol. Chem., 280, 36575-36583.
[Zhang 2005] Zhang, W.; Fletcher, L.; Muschel, R.J. The role of polo-like kinase 1 in the inhibition of centrosome separation after ionizing radiation (2005), J. Biol. Chem., 280, 42994-42999.
[Mulvihill 2002] Mulvihill, D.P.; Hyams, J.S. Cytokinetic actomyosin ring formation and septation in fission yeast are dependent on the full recruitment of the polo-like kinase PLO1 to the spindle pole body and a functional spindle assembly checkpoint (2002), J. Cell Sci., 115, 3575-3586.
[Reynolds 2003] Reynolds, N.; Ohkura, H. Polo boxes form a single functional domain that mediates interactions with multiple proteins in fission yeast polo kinase (2003), J. Cell Sci., 116, 1377-1387.
[Glover 2005] Glover, D.M. Polo kinase and progression through M phase in Drosophila: a perspective from the spindle poles (2005), Oncogene, 24, 230-237.
[Xie 2005] Xie, S.; Xie, B.; Lee, M.Y.; Dai, W. Regulation of cell cycle checkpoints by polo-like kinases (2005), Oncogene, 24, 277-286.
[Liu 2003] Liu, X.; Erikson, R.L. Polo-like kinase (Plk)1 depletion induces apoptosis in cancer cells (2003), Proc. Natl. Acad. Sci. USA, 100, 5789-5794.
[Hansen 2006] Hansen, D.V.; Tung, J.J.; Jackson, P.K. CaMKII and Polo-like kinase 1 sequentially phosphorylate the cytostatic factor Emi2/XErp1 to trigger its destruction and meiotic exit (2006), Proc. Natl. Acad. Sci. USA, 103, 608-613.
[Garcia-Alvarez 2006] Garcia-Alvarez, B.; Ibanez, S.; Montoya, G. Crystallization and preliminary X-ray diffraction studies on the human Plk1 Polo-box domain in complex with an unphosphorylated and a phosphorylated target peptide from Cdc25C (2006), Acta Crystallogr. Sect. F, 62, 372-375.
[Kothe 2007] Kothe, M.; Kohls, D.; Low, S.; Coli, R.; Cheng, A.C.; Jacques, S.L.; Johnson, T.L.; Lewis, C.; Loh, C.; Nonomiya, J.; Sheils, A.L.; Verdries, K.A.; Wynn, T.A.; Kuhn, C.; Ding, Y.H. Structure of the catalytic domain of human polo-like kinase 1 (2007), Biochemistry, 46, 5960-5971.
[Johnson 2007] Johnson, E.F.; Stewart, K.D.; Woods, K.W.; Giranda, V.L.; Luo, Y. Pharmacological and functional comparison of the polo-like kinase family: insight into inhibitor and substrate specificity (2007), Biochemistry, 46, 9551-9563.
[Yuan 2007] Yuan, K.; Hu, H.; Guo, Z.; Fu, G.; Shaw, A.P.; Hu, R.; Yao, X. Phospho-regulation of HsCdc14A By Polo-like kinase 1 is essential for mitotic progression (2007), J. Biol. Chem., 282, 27414-27423.
[Hammarton 2007] Hammarton, T.C.; Kramer, S.; Tetley, L.; Boshart, M.; Mottram, J.C. Trypanosoma brucei Polo-like kinase is essential for basal body duplication, kDNA segregation and cytokinesis (2007), Mol. Microbiol., 65, 1229-1248.
[Zhang 2007] Zhang, Z.; Su, W.H.; Feng, C.; Yu, D.H.; Cui, C.; Xu, X.Y.; Yu, B.Z. Polo-like kinase 1 may regulate G2/M transition of mouse fertilized eggs by means of inhibiting the phosphorylation of Tyr 15 of Cdc2 (2007), Mol. Reprod. Dev., 74, 1247-1254.
[Darieva 2006] Darieva, Z.; Bulmer, R.; Pic-Taylor, A.; Doris, K.S.; Geymonat, M.; Sedgwick, S.G.; Morgan, B.A.; Sharrocks, A.D. Polo kinase controls cell-cycle-dependent transcription by targeting a coactivator protein (2006), Nature, 444, 494-498.
[Garcia-Alvarez 2007] Garcia-Alvarez, B.; de Carcer, G.; Ibanez, S.; Bragado-Nilsson, E.; Montoya, G. Molecular and structural basis of polo-like kinase 1 substrate recognition: Implications in centrosomal localization (2007), Proc. Natl. Acad. Sci. USA, 104, 3107-3112.
[Elling 2008a] Elling, R.A.; Fucini, R.V.; Romanowski, M.J. Structures of the wild-type and activated catalytic domains of Brachydanio rerio Polo-like kinase 1 (Plk1): changes in the active-site conformation and interactions with ligands (2008), Acta Crystallogr. Sect. D, 64, 909-918.
[Elling 2008b] Elling, R.A.; Fucini, R.V.; Hanan, E.J.; Barr, K.J.; Zhu, J.; Paulvannan, K.; Yang, W.; Romanowski, M.J. Structure of the Brachydanio rerio Polo-like kinase 1 (Plk1) catalytic domain in complex with an extended inhibitor targeting the adaptive pocket of the enzyme (2008), Acta Crystallogr. Sect. F, 64, 686-691.
[Fucini 2008] Fucini, R.V.; Hanan, E.J.; Romanowski, M.J.; Elling, R.A.; Lew, W.; Barr, K.J.; Zhu, J.; Yoburn, J.C.; Liu, Y.; Fahr, B.T.; Fan, J.; Lu, Y.; Pham, P.; Choong, I.C.; VanderPorten, E.C.; Bui, M.; Purkey, H.E.; Evanchik, M.J.; Yang, W. Design and synthesis of 2-amino-pyrazolopyridines as Polo-like kinase 1 inhibitors (2008), Bioorg. Med. Chem. Lett., 18, 5648-5652.
[Nishi 2008] Nishi, Y.; Rogers, E.; Robertson, S.M.; Lin, R. Polo kinases regulate C. elegans embryonic polarity via binding to DYRK2-primed MEX-5 and MEX-6 (2008), Development, 135, 687-697.
[Park 2008] Park, C.J.; Park, J.E.; Karpova, T.S.; Soung, N.K.; Yu, L.R.; Song, S.; Lee, K.H.; Xia, X.; Kang, E.; Dabanoglu, I.; Oh, D.Y.; Zhang, J.Y.; Kang, Y.H.; Wincovitch, S.; Huffaker, T.C.; Veenstra, T.D.; McNally, J.G.; Lee, K.S. Requirement for the budding yeast polo kinase Cdc5 in proper microtubule growth and dynamics (2008), Eukaryot. Cell, 7, 444-453.
[Archambault 2008] Archambault, V.; Davino, P.P.; Deery, M.J.; Lilley, K.S.; Glover, D.M. Sequestration of Polo kinase to microtubules by phosphopriming-independent binding to Map205 is relieved by phosphorylation at a CDK site in mitosis (2008), Genes Dev., 22, 2707-2720.
[Higashimoto 2008] Higashimoto, T.; Chan, N.; Lee, Y.K.; Zandi, E. Regulation of IKK by phosphorylation of gamma binding domain of Ikappa Ba kinase beta by polo-like kinase 1 (2008), J. Biol. Chem., 283, 35354-35367.
[Crasta 2008] Crasta, K.; Lim, H.H.; Giddings, T.H.; Winey, M.; Surana, U. Inactivation of Cdh1 by synergistic action of Cdk1 and polo kinase is necessary for proper assembly of the mitotic spindle (2008), Nat. Cell Biol., 10, 665-675.
[Tamura 2009] Tamura, Y.; Simizu, S.; Muroi, M.; Takagi, S.; Kawatani, M.; Watanabe, N.; Osada, H. Polo-like kinase 1 phosphorylates and regulates Bcl-x(L) during pironetin-induced apoptosis (2009), Oncogene, 28, 107-116.
[Nakashima 2008] Nakashima, A.; Maruki, Y.; Imamura, Y.; Kondo, C.; Kawamata, T.; Kawanishi, I.; Takata, H.; Matsuura, A.; Lee, K.S.; Kikkawa, U.; Ohsumi, Y.; Yonezawa, K.; Kamada, Y. The yeast Tor signaling pathway is involved in G2/M transition via polo-kinase (2008), PLoS ONE, 3, e2223.
[Uckun 2010] Uckun, F.M.; Ozer, Z.; Qazi, S.; Tuel-Ahlgren, L.; Mao, C. Polo-like-kinase 1 (PLK1) as a molecular target to overcome SYK-mediated resistance of B-lineage acute lymphoblastic leukaemia cells to oxidative stress (2010), Br. J. Haematol., 148, 714-725.
[Duan 2010] Duan, Z.; Ji, D.; Weinstein, E.J.; Liu, X.; Susa, M.; Choy, E.; Yang, C.; Mankin, H.; Hornicek, F.J. Lentiviral shRNA screen of human kinases identifies PLK1 as a potential therapeutic target for osteosarcoma (2010), Cancer Lett., 293, 220-229.
[Nappi 2009] Nappi, T.C.; Salerno, P.; Zitzelsberger, H.; Carlomagno, F.; Salvatore, G.; Santoro, M. Identification of Polo-like kinase 1 as a potential therapeutic target in anaplastic thyroid carcinoma (2009), Cancer Res., 69, 1916-1923.
[Gilmartin 2009] Gilmartin, A.G.; Bleam, M.R.; Richter, M.C.; Erskine, S.G.; Kruger, R.G.; Madden, L.; Hassler, D.F.; Smith, G.K.; Gontarek, R.R.; Courtney, M.P.; Sutton, D.; Diamond, M.A.; Jackson, J.R.; Laquerre, S.G. Distinct concentration-dependent effects of the polo-like kinase 1-specific inhibitor GSK461364A, including differential effect on apoptosis (2009), Cancer Res., 69, 6969-6977.
[Chun 2010] Chun, G.; Bae, D.; Nickens, K.; OBrien, T.J.; Patierno, S.R.; Ceryak, S. Polo-like kinase 1 enhances survival and mutagenesis after genotoxic stress in normal cells through cell cycle checkpoint bypass (2010), Carcinogenesis, 31, 785-793.
[Keppner 2010] Keppner, S.; Proschak, E.; Kaufmann, M.; Strebhardt, K.; Schneider, G.; Spaenkuch, B. Biological impact of freezing Plk1 in its inactive conformation in cancer cells (2010), Cell Cycle, 9, 761-773.
[Keppner 2009] Keppner, S.; Proschak, E.; Schneider, G.; Spaenkuch, B. Identification and validation of a potent type II inhibitor of inactive polo-like kinase 1 (2009), ChemMedChem, 4, 1806-1809.
[Li 2010] Li, Z.; Umeyama, T.; Li, Z.; Wang, C.C. Polo-like kinase guides cytokinesis in Trypanosoma brucei through an indirect means (2010), Eukaryot. Cell, 9, 705-716.
[Long 2010] Long, T.; Cailliau, K.; Beckmann, S.; Browaeys, E.; Trolet, J.; Grevelding, C.G.; Dissous, C. Schistosoma mansoni Polo-like kinase 1: A mitotic kinase with key functions in parasite reproduction (2010), Int. J. Parasitol., 40, 1075-1086.
[Vitour 2009] Vitour, D.; Dabo, S.; Ahmadi Pour, M.; Vilasco, M.; Vidalain, P.O.; Jacob, Y.; Mezel-Lemoine, M.; Paz, S.; Arguello, M.; Lin, R.; Tangy, F.; Hiscott, J.; Meurs, E.F. Polo-like kinase 1 (PLK1) regulates interferon (IFN) induction by MAVS (2009), J. Biol. Chem., 284, 21797-21809.
[Beria 2010] Beria, I.; Ballinari, D.; Bertrand, J.A.; Borghi, D.; Bossi, R.T.; Brasca, M.G.; Cappella, P.; Caruso, M.; Ceccarelli, W.; Ciavolella, A.; Cristiani, C.; Croci, V.; De Ponti, A.; Fachin, G.; Ferguson, R.D.; Lansen, J.; Moll, J.K.; Pesenti, E.; Posteri, H.; Perego, R.; Rocchetti, M.; Storici, P.; Volpi, D. Identification of 4,5-dihydro-1H-pyrazolo[4,3-h]quinazoline derivatives as a new class of orally and selective Polo-like kinase 1 inhibitors (2010), J. Med. Chem., 53, 3532-3551.
[Wang 2009] Wang, W.S.; Lee, M.S.; Tseng, C.E.; Liao, I.H.; Huang, S.P.; Lin, R.I.; Li, C. Interaction between human papillomavirus type 5 E2 and polo-like kinase 1 (2009), J. Med. Virol., 81, 536-544.
[Sillibourne 2010] Sillibourne, J.E.; Tack, F.; Vloemans, N.; Boeckx, A.; Thambirajah, S.; Bonnet, P.; Ramaekers, F.C.; Bornens, M.; Grand-Perret, T. Autophosphorylation of polo-like kinase 4 and its role in centriole duplication (2010), Mol. Biol. Cell, 21, 547-561.
[Kishi 2009] Kishi, K.; van Vugt, M.A.; Okamoto, K.; Hayashi, Y.; Yaffe, M.B. Functional dynamics of Polo-like kinase 1 at the centrosome (2009), Mol. Cell. Biol., 29, 3134-3150.
[Andrysik 2010] Andrysik, Z.; Bernstein, W.Z.; Deng, L.; Myer, D.L.; Li, Y.Q.; Tischfield, J.A.; Stambrook, P.J.; Bahassi, E.M. The novel mouse Polo-like kinase 5 responds to DNA damage and localizes in the nucleolus (2010), Nucleic Acids Res., 38, 2931-2943.
[Vidanes 2010] Vidanes, G.M.; Sweeney, F.D.; Galicia, S.; Cheung, S.; Doyle, J.P.; Durocher, D.; Toczyski, D.P. CDC5 inhibits the hyperphosphorylation of the checkpoint kinase Rad53, leading to checkpoint adaptation (2010), PLoS Biol., 8, e1000286.
[Sun 2009] Sun, D.; Luthra, P.; Li, Z.; He, B. PLK1 down-regulates parainfluenza virus 5 gene expression (2009), PLoS Pathog., 5, e1000525.
[Park 2009] Park, J.E.; Li, L.; Park, J.; Knecht, R.; Strebhardt, K.; Yuspa, S.H.; Lee, K.S. Direct quantification of polo-like kinase 1 activity in cells and tissues using a highly sensitive and specific ELISA assay (2009), Proc. Natl. Acad. Sci. USA, 106, 1725-1730.
[Sledz 2011] Sledz, P.; Stubbs, C.J.; Lang, S.; Yang, Y.; McKenzie, G.; Venkitaraman, A.; Hyv๖nen, M.; Abell, C. From crystal packing to molecular recognition: Prediction and discovery of a binding site on the surface of polo-like kinase 1 (2011), Angew. Chem., 50, 4003-4006.
[Holland 2010] Holland, A.J.; Lan, W.; Niessen, S.; Hoover, H.; Cleveland, D.W. Polo-like kinase 4 kinase activity limits centrosome overduplication by autoregulating its own stability (2010), J. Cell Biol., 188, 191-198.
[Yu 2012] Yu, Z.; Liu, Y.; Li, Z. Structure-function relationship of the Polo-like kinase in Trypanosoma brucei (2012), J. Cell Sci., 125, 1519-1530.
[Chen 2015] Chen, D.X.; Huang, J.; Liu, M.; Xu, Y.G.; Jiang, C. Design, synthesis, and evaluation of non-ATP-competitive small-molecule polo-like kinase 1 (Plk1) inhibitors (2015), Arch. Pharm., 348, 2-9.
[Shan 2015] Shan, H.M.; Wang, T.; Quan, J.M. Crystal structure of the polo-box domain of polo-like kinase 2 (2015), Biochem. Biophys. Res. Commun., 456, 780-784.
[Liu 2015] Liu, M.; Huang, J.; Chen, D.X.; Jiang, C. Identification of indole-3-carboxylic acids as non-ATP-competitive Polo-like kinase 1 (Plk1) inhibitors (2015), Bioorg. Med. Chem. Lett., 25, 431-434.
[Benada 2015] Benada, J.; Burdova, K.; Lidak, T.; von Morgen, P.; Macurek, L. Polo-like kinase 1 inhibits DNA damage response during mitosis (2015), Cell Cycle, 14, 219-231.
[Rawal 2016] Rawal, C.C.; Riccardo, S.; Pesenti, C.; Ferrari, M.; Marini, F.; Pellicioli, A. Reduced kinase activity of polo kinase Cdc5 affects chromosome stability and DNA damage response in S. cerevisiae (2016), Cell Cycle, 15, 2906-2919.
[Berg 2016] Berg, A.; Berg, T. Inhibitors of the polo-Box domain of polo-like kinase 1 (2016), ChemBioChem, 17, 650-656.
[Huang 2015] Huang, Y.; Sun, L.; Liu, N.; Wei, Q.; Jiang, L.; Tong, X.; Ye, X. Polo-like kinase 1 (Plk1) up-regulates telomerase activity by affecting human telomerase reverse transcriptase (hTERT) stability (2015), J. Biol. Chem., 290, 18865-18873.
[Park 2015] Park, C.H.; Park, J.E.; Kim, T.S.; Kang, Y.H.; Soung, N.K.; Zhou, M.; Kim, N.H.; Bang, J.K.; Lee, K.S. Mammalian polo-like kinase 1 (Plk1) promotes proper chromosome segregation by phosphorylating and delocalizing the PBIP1-CENP-Q complex from kinetochores (2015), J. Biol. Chem., 290, 8569-8581.
[Xiao 2016] Xiao, D.; Yue, M.; Su, H.; Ren, P.; Jiang, J.; Li, F.; Hu, Y.; Du, H.; Liu, H.; Qing, G. Polo-like kinase-1 regulates Myc stabilization and activates a feedforward circuit promoting tumor cell survival (2016), Mol. Cell, 64, 493-506.
[Klebba 2015] Klebba, J.E.; Buster, D.W.; McLamarrah, T.A.; Rusan, N.M.; Rogers, G.C. Autoinhibition and relief mechanism for polo-like kinase 4 (2015), Proc. Natl. Acad. Sci. USA, 112, E657-E666.
[Wu 2016] Wu, J.; Ivanov, A.I.; Fisher, P.B.; Fu, Z. Polo-like kinase 1 induces epithelial-to-mesenchymal transition and promotes epithelial cell motility by activating CRAF/ERK signaling (2016), eLife, 5, e10734 .
[Chauhan 2019] Chauhan, S.; Samanta, S.; Sharma, N.; Thakur, J.K.; Dev, K.; Sourirajan, A. Saccharomyces cerevisiae polo-like kinase, Cdc5 exhibits ATP-dependent Mg2+-enhanced kinase activity in vitro (2019), Heliyon, 5, e03050 .
[Rodriguez-Nogales 2016] Rodriguez-Nogales, C.; Garbayo, E.; Martinez-Valbuena, I.; Sebastian, V.; Luquin, M.R.; Blanco-Prieto, M.J. Development and characterization of polo-like kinase 2 loaded nanoparticles - A novel strategy for (serine-129) phosphorylation of alpha-synuclein (2016), Int. J. Pharm., 514, 142-149 .
[Boese 2018] Boese, C.J.; Nye, J.; Buster, D.W.; McLamarrah, T.A.; Byrnes, A.E.; Slep, K.C.; Rusan, N.M.; Rogers, G.C. Asterless is a polo-like kinase 4 substrate that both activates and inhibits kinase activity depending on its phosphorylation state (2018), Mol. Biol. Cell, 29, 2874-2886 .